# Acyl-CoA synthetase family member 4 (gene AASDH, UniProt Q4L235, HMDBP07399, locus 4q12); also called Protein NRPS998

Organism: Homo sapiens
Type: enzyme
EC: 6.2.1.-
General function: Involved in acyl carrier activity
Specific function: Acyl-CoA synthases catalyze the initial reaction in fatty acid metabolism, by forming a thioester with CoA
Domains: PP-binding (PF00550), AMP-binding (PF00501)

## Associated metabolites
Allysine; Aminoadipic acid; Adenosine monophosphate; NADP; NADPH; Pyrophosphate; Adenosine triphosphate; NAD; NADH; Water; Phosphate; L-2-Aminoadipate adenylate; Palmityl-CoA; Heptadecanoyl CoA; Stearoyl-CoA; Eicosanoyl-CoA; Acetyl-CoA; Propionyl-CoA; Butyryl-CoA; Pentanoyl-CoA; Heptanoyl-CoA; Octanoyl-CoA; Nonanoyl-CoA; Decanoyl-CoA (n-C10:0CoA); Undecanoyl-CoA; Lauroyl-CoA; Tetracosanoyl-CoA; Crotonoyl-CoA; Glutaconyl-CoA; trans-2-Hexenoyl-CoA; (2E)-Octenoyl-CoA; (2E)-Decenoyl-CoA; (2E)-Tetradecenoyl-CoA; 3Z-dodecenoyl-CoA; (2E)-Dodecenoyl-CoA; Isobutyryl-CoA; 2-Methylhexanoyl-CoA; Isovaleryl-CoA; Pristanoyl-CoA; 2-Methylbutyryl-CoA; Acrylyl-CoA; (2E)-Hexadecenoyl-CoA; trans-Octadec-2-enoyl-CoA; Hexanoyl-CoA

## Gene Ontology
Function: acyl carrier activity; substrate-specific transporter activity; transporter activity; binding; catalytic activity; cofactor binding
Process: metabolic process

## References
PMID 15815621, PMID 15489334, PMID 17974005, PMID 11042152, PMID 15865210